L-methionine biosynthesis via salvage pathway in Picosynechococcus sp. (strain ATCC 27264 / PCC 7002 / PR-6) (Agmenellum quadruplicatum)

Class: Amino-acid biosynthesis

Sub-pathway: L-methionine from S-methyl-5-thio-alpha-D-ribose 1-phosphate
Step 1 of 6: Methylthioribose-1-phosphate isomerase, gene mtnA (SYNPCC7002_A2308), UniProt B1XJK0, EC 5.3.1.23
  5-(methylsulfanyl)-alpha-D-ribose 1-phosphate = 5-(methylsulfanyl)-D-ribulose 1-phosphate [RHEA:19989]
  Function: Catalyzes the interconversion of methylthioribose-1-phosphate (MTR-1-P) into methylthioribulose-1-phosphate (MTRu-1-P).
  Evidence for the pathway: by sequence model
Step 2 of 6: Methylthioribulose-1-phosphate dehydratase, gene mtnB (SYNPCC7002_A0554), UniProt B1XPT3, EC 4.2.1.109
  5-(methylsulfanyl)-D-ribulose 1-phosphate = 5-methylsulfanyl-2,3-dioxopentyl phosphate + H2O [RHEA:15549]
  Cofactors: Zn(2+)
  Evidence for the pathway: by sequence model
Step 3 of 6: Enolase-phosphatase E1, gene mtnC (SYNPCC7002_A0552), UniProt B1XPT1, EC 3.1.3.77
  5-methylsulfanyl-2,3-dioxopentyl phosphate + H2O = 1,2-dihydroxy-5-(methylsulfanyl)pent-1-en-3-one + phosphate [RHEA:21700]
  Cofactors: Mg(2+)
  Function: Bifunctional enzyme that catalyzes the enolization of 2,3-diketo-5-methylthiopentyl-1-phosphate (DK-MTP-1-P) into the intermediate 2-hydroxy-3-keto-5-methylthiopentenyl-1-phosphate (HK-MTPenyl-1-P), which is then dephosphorylated to form the acireductone 1,2-dihydroxy-3-keto-5-methylthiopentene (DHK-MTPene).
  Evidence for the pathway: by sequence model
Step 4 of 6: Enolase-phosphatase E1, gene mtnC (SYNPCC7002_A0552), UniProt B1XPT1, EC 3.1.3.77
  5-methylsulfanyl-2,3-dioxopentyl phosphate + H2O = 1,2-dihydroxy-5-(methylsulfanyl)pent-1-en-3-one + phosphate [RHEA:21700]
  Cofactors: Mg(2+)
  Evidence for the pathway: by sequence model
Step 5 of 6: Acireductone dioxygenase, gene mtnD (SYNPCC7002_A0553), UniProt B1XPT2, EC 1.13.11.54, 1.13.11.53
  1,2-dihydroxy-5-(methylsulfanyl)pent-1-en-3-one + O2 = 3-(methylsulfanyl)propanoate + CO + formate + 2 H(+) [RHEA:14161]
  1,2-dihydroxy-5-(methylsulfanyl)pent-1-en-3-one + O2 = 4-methylsulfanyl-2-oxobutanoate + formate + 2 H(+) [RHEA:24504]
  Cofactors: Fe(2+), Ni(2+)
  Evidence for the pathway: by sequence model
